Curated chemical-gene interactions, Comparative Toxicogenomics Database
Organism: Mus musculus

Interactions in context:
- the compound inhibits the reaction [resolvin D1 inhibits the reaction [Lipopolysaccharides results in increased secretion of CCL2 protein]] (PMID 21724996)
- the compound inhibits the reaction [resolvin D1 inhibits the reaction [Lipopolysaccharides results in increased secretion of IFNG protein]] (PMID 21724996)
- the compound inhibits the reaction [resolvin D1 inhibits the reaction [Lipopolysaccharides results in increased secretion of IL6 protein]] (PMID 21724996)
- the compound inhibits the reaction [resolvin D1 inhibits the reaction [Lipopolysaccharides results in increased secretion of TNF protein]] (PMID 21724996)

Compound: t-butyloxycarbonyl-methionyl-leucyl-phenylalanine (MeSH C046832)
